Kinetic measurements of one enzymatic reaction
Homo sapiens: endothelin-converting enzyme 1 (EC 3.4.24.71), ECE2 (P0DPD6). Source: Characterization of endothelin-converting enzyme-2. Implication for a role in the nonclassical processing of regulatory peptides (PMID 12560336).
  - forward direction; rate law Michaelis-Menten; recombinant; pH 5.5, 37 °C; concentration(Peptide E) 2e-07 to 6e-06 M, kcat/Km(Peptide E) 2900 M^-1 s^-1, kcat 0.004 ± 0.0002 s^-1, Km(Peptide E) 1.4e-06 ± 1.7e-07 M, concentration(unknown compound) 5e-10 to 3e-09 M

Reaction: H2O + Peptide E <-> Peptide + Phe-Leu (SABIO-RK)
MetaNetX Reaction: MNXR131440